Organism: Homo sapiens
EC: 7.2.2.13
Location: Melanosome; Membrane; Multi-pass membrane protein
General function: Involved in ATP binding
Specific function: This is the catalytic component of the active enzyme, which catalyzes the hydrolysis of ATP coupled with the exchange of sodium and potassium ions across the plasma membrane. This action creates the electrochemical gradient of sodium and potassium ions, providing the energy for active transport of various nutrients.
Domains: Hydrolase (PF00702), E1-E2_ATPase (PF00122), Cation_ATPase_C (PF00689), Cation_ATPase_N (PF00690)

## Pathways
3-Methylthiofentanyl Action Pathway (SMP00679); Acebutolol Action Pathway (SMP00296); Aldosterone-regulated sodium reabsorption (map04960); Alfentanil Action Pathway (SMP00413); Alprenolol Action Pathway (SMP00297); Alvimopan Action Pathway (SMP00685); Amiloride Action Pathway (SMP00133); Amiodarone Action Pathway (SMP00665); Amlodipine Action Pathway (SMP00376); Anileridine Action Pathway (SMP00674); Arbutamine Action Pathway (SMP00664); Atenolol Action Pathway (SMP00298); Bendroflumethiazide Action Pathway (SMP00090); Benzocaine Action Pathway (SMP00392); Betaxolol Action Pathway (SMP00299); Bevantolol Action Pathway (SMP00668); Bile secretion (map04976); Bisoprolol Action Pathway (SMP00300); Blue diaper syndrome (SMP00583); Bopindolol Action Pathway (SMP00657); Bumetanide Action Pathway (SMP00088); Bupivacaine Action Pathway (SMP00393); Bupranolol Action Pathway (SMP00670); Buprenorphine Action Pathway (SMP00684); Carbohydrate digestion and absorption (map04973); Cardiac muscle contraction (map04260); Carfentanil Action Pathway (SMP00414); Carteolol Action Pathway (SMP00658); Carvedilol Action Pathway (SMP00367); Chloroprocaine Action Pathway (SMP00394); Chlorothiazide Action Pathway (SMP00078); Chlorthalidone Action Pathway (SMP00122); Citalopram Action Pathway (SMP00424); Cocaine Action Pathway (SMP00395); Codeine Action Pathway (SMP00405); Cyclothiazide Action Pathway (SMP00103); Cystinuria (SMP00723); Desipramine Action Pathway (SMP00423); Dezocine Action Pathway (SMP00676); Dibucaine Action Pathway (SMP00396); Dihydromorphine Action Pathway (SMP00689); Diltiazem Action Pathway (SMP00359); Dimethylthiambutene Action Pathway (SMP00680); Diphenoxylate Action Pathway (SMP00675); Disopyramide Action Pathway (SMP00325); Dobutamine Action Pathway (SMP00662); Endocrine and other factor-regulated calcium reabsorption (map04961); Epinephrine Action Pathway (SMP00661); Eplerenone Action Pathway (SMP00135); Escitalopram Action Pathway (SMP00425); Esmolol Action Pathway (SMP00301); Ethacrynic Acid Action Pathway (SMP00097); Ethylmorphine Action Pathway (SMP00681); Felodipine Action Pathway (SMP00377); Fentanyl Action Pathway (SMP00415); Flecainide Action Pathway (SMP00331); Fluoxetine Action Pathway (SMP00426); Fosphenytoin (Antiarrhythmic) Action Pathway (SMP00326); Furosemide Action Pathway (SMP00115); Gastric acid secretion (map04971); Glucose Transporter Defect (SGLT2) (SMP00184); Hartnup Disorder (SMP00189); Heroin Action Pathway (SMP00407); Hydrochlorothiazide Action Pathway (SMP00100); Hydrocodone Action Pathway (SMP00411); Hydroflumethiazide Action Pathway (SMP00108); Hydromorphone Action Pathway (SMP00410); Ibutilide Action Pathway (SMP00332); Iminoglycinuria (SMP00193); Imipramine Action Pathway (SMP00422); Indapamide Action Pathway (SMP00110); Insulin secretion (map04911); Isoprenaline Action Pathway (SMP00663); Isradipine Action Pathway (SMP00378); Ketobemidone  Action Pathway (SMP00690); Kidney Function (SMP00483); Labetalol Action Pathway (SMP00368); Lactose Degradation (SMP00457); Lactose Intolerance (SMP00458); Levallorphan Action Pathway (SMP00683); Levobunolol Action Pathway (SMP00666); Levobupivacaine Action Pathway (SMP00397); Levomethadyl Acetate Action Action Pathway (SMP00677); Levorphanol Action Pathway (SMP00673); Lidocaine (Antiarrhythmic) Action Pathway (SMP00328); Lidocaine (Local Anaesthetic) Action Pathway (SMP00398); Lysinuric Protein Intolerance (SMP00197); Lysinuric protein intolerance (LPI) (SMP00585); Mepivacaine Action Pathway (SMP00399); Methadone Action Pathway (SMP00408); Methadyl Acetate Action Pathway (SMP00678); Methyclothiazide Action Pathway (SMP00081); Metipranolol Action Pathway (SMP00667); Metolazone Action Pathway (SMP00105); Metoprolol Action Pathway (SMP00302); Mexiletine Action Pathway (SMP00329); Mineral absorption (map04978); Morphine Action Pathway (SMP00406); Muscle/Heart Contraction (SMP00588); Nadolol Action Pathway (SMP00303); Nalbuphine Action Pathway (SMP00691); Naloxone Action Pathway (SMP00688); Naltrexone Action Pathway (SMP00687); Nebivolol Action Pathway (SMP00366); Nicotine Action Pathway (SMP00431); Nifedipine Action Pathway (SMP00379); Nimodipine Action Pathway (SMP00380); Nisoldipine Action Pathway (SMP00381); Nitrendipine Action Pathway (SMP00382); Oxprenolol Action Pathway (SMP00304); Oxybuprocaine Action Pathway (SMP00400); Oxycodone Action Pathway (SMP00409); Oxymorphone Action Pathway (SMP00412); Pancreatic secretion (map04972); Penbutolol Action Pathway (SMP00305); Pentazocine Action Pathway (SMP00686); Phenytoin (Antiarrhythmic) Action Pathway (SMP00327); Pindolol Action Pathway (SMP00306); Polythiazide Action Pathway (SMP00080); Practolol Action Pathway (SMP00669); Prilocaine Action Pathway (SMP00401); Procainamide (Antiarrhythmic) Action Pathway (SMP00324); Procaine Action Pathway (SMP00402); Proparacaine Action Pathway (SMP00403); Propoxyphene Action Pathway (SMP00672); Propranolol Action Pathway (SMP00307); Protein digestion and absorption (map04974); Proximal tubule bicarbonate reclamation (map04964); Quinethazone Action Pathway (SMP00091); Quinidine Action Pathway (SMP00323); Remifentanil Action Pathway (SMP00416); Ropivacaine Action Pathway (SMP00404); Salivary secretion (map04970); Sotalol Action Pathway (SMP00660); Spironolactone Action Pathway (SMP00134); Sufentanil Action Pathway (SMP00417); Timolol Action Pathway (SMP00659); Tocainide Action Pathway (SMP00330); Torsemide Action Pathway (SMP00118); Tramadol Action Action Pathway (SMP00671); Trehalose Degradation (SMP00467); Triamterene Action Pathway (SMP00132); Trichlormethiazide Action Pathway (SMP00121); Verapamil Action Pathway (SMP00375)

## Associated metabolites
Sodium; Adenosine triphosphate; Magnesium; Potassium; ADP; Phosphate; Water; Furosemide; Digoxin; Pantoprazole; Acetyldigitoxin (PMID 2826993); Hydroflumethiazide (PMID 17139284, 17016423); Ethacrynic acid (PMID 124205, 124600, 12680902, 12713517, 127690); Trichlormethiazide (PMID 7752578); Deslanoside (PMID 16319518, 11752352); Ouabain (PMID 10541475, 10564763, 10567200, 10593655, 10593659, 11752352); Diazoxide (PMID 12086984, 17281115, 17287451); Bretylium (PMID 1334399, 15121098, 1662173, 1667290); Bepridil (PMID 1329768, 2148481, 2207500, 2933041, 2938592); Aluminum (PMID 11509182, 14507470, 15111247, 15254985, 15651920, 11752352); Digitoxin (PMID 11309248, 123547, 131389, 132355, 136410, 19751721); Almitrine (PMID 2144185, 2165421, 2527061, 8099718, 11752352)

## Gene Ontology
Biological process: regulation of the force of heart contraction; response to drug; regulation of blood pressure; ATP biosynthetic process; negative regulation of glucocorticoid biosynthetic process; negative regulation of heart contraction; positive regulation of heart contraction; positive regulation of striated muscle contraction; regulation of sodium ion transport
Cellular component: sodium:potassium-exchanging ATPase complex; melanosome; basolateral plasma membrane; sarcolemma; Golgi apparatus; endoplasmic reticulum
Component: intrinsic to membrane; membrane part; membrane; integral to membrane; cell part
Function: atpase activity, coupled to transmembrane movement of ions; atpase activity, coupled to transmembrane movement of ions, phosphorylative mechanism; monovalent inorganic cation transmembrane transporter activity; inorganic cation transmembrane transporter activity; cation transmembrane transporter activity; ion transmembrane transporter activity; substrate-specific transmembrane transporter activity; transmembrane transporter activity; hydrolase activity, acting on acid anhydrides, catalyzing transmembrane movement of substances; purine nucleoside binding; binding; catalytic activity; hydrolase activity; nucleoside binding; adenyl nucleotide binding; adenyl ribonucleotide binding; atp binding; transporter activity; hydrolase activity, acting on acid anhydrides
Molecular function: ATP binding; metal ion binding; sodium:potassium-exchanging ATPase activity; chaperone binding; 4-nitrophenylphosphatase activity
Process: nucleobase, nucleoside, nucleotide and nucleic acid metabolic process; purine nucleoside triphosphate biosynthetic process; cellular nitrogen compound metabolic process; nitrogen compound metabolic process; metabolic process; cation transport; ion transport; purine ribonucleoside triphosphate biosynthetic process; establishment of localization; nucleobase, nucleoside and nucleotide metabolic process; nucleoside phosphate metabolic process; nucleotide metabolic process; purine nucleotide biosynthetic process; purine nucleotide metabolic process; transport; atp biosynthetic process; monovalent inorganic cation transport

## References
PMID 14702039, PMID 15489334, PMID 16710414, PMID 19690332, PMID 19413330, PMID 18083107, PMID 17081065, PMID 19534553, PMID 17389395, PMID 14759258, PMID 7536695, PMID 3035563, PMID 3036582, PMID 2430951, PMID 1970326, PMID 2891135, PMID 1380674

Protein: Sodium/potassium-transporting ATPase subunit alpha-1 (gene ATP1A1, UniProt P05023, HMDBP01387, locus 1p21); also called Na(+)/K(+) ATPase alpha-1 subunit, Sodium pump subunit alpha-1